# (4R,5S)-4,5,6-Trihydroxy-2,3-dioxohexanoate
KEGG compound C04575
Also called: 2,3-Diketo-L-gulonate; 2,3-Diketo-L-gulonic acid; (4R,5S)-4,5,6-Trihydroxy-2,3-dioxohexanoic acid

[Properties]
Formula: C6H8O7
Exact mass: 192.0270
Mol weight: 192.12

[Reactions]
3-Dehydro-L-gulonate + NAD+ <=> (4R,5S)-4,5,6-Trihydroxy-2,3-dioxohexanoate + NADH + H+ (R02637, EC 1.1.1.130)
3-Dehydro-L-gulonate + NADP+ <=> (4R,5S)-4,5,6-Trihydroxy-2,3-dioxohexanoate + NADPH + H+ (R02639, EC 1.1.1.130)
(4R,5S)-4,5,6-Trihydroxy-2,3-dioxohexanoate + H2O <=> L-Xylonate + CO2 (R04515, EC 4.1.1.-)
(4R,5S)-4,5,6-Trihydroxy-2,3-dioxohexanoate + H2O <=> L-Lyxonate + CO2 (R04784, EC 4.1.1.-)
Dehydroascorbate + H2O <=> (4R,5S)-4,5,6-Trihydroxy-2,3-dioxohexanoate (R04785, EC 3.1.1.17)

[Pathways]
Pentose and glucuronate interconversions (map00040)
Ascorbate and aldarate metabolism (map00053)
Metabolic pathways (map01100)

[Classification]
Lipids > FA  Fatty acyls > FA01 Fatty Acids and Conjugates > FA0106 Oxo fatty acids

[Cross-references]
PubChem: 7176
ChEBI: 15622
LIPIDMAPS: LMFA01060195
J-GLOBAL: J156.563J
